MNXR170542: reaction in the MetaNetX namespace

Reaction: a 1,2-diacyl-sn-glycerol (MNXM1108364) + an inositol phosphomannosylnositol-1-phospho-N-(2-hydroxyacyl)-4R-hydroxysphingoid base (MNXM156807) = a 1,2-diacyl-sn-glycero-3-phospho-(1D-myo-inositol) (MNXM1364165) + a mannosylinositol-1-phospho-N-(2-hydroxyacyl)-4R-hydroxysphingoid base (MNXM157705)
Mass and charge balanced.
Compounds:
- a 1,2-diacyl-sn-glycerol (MNXM1108364; chebi:17815), C5H6O5*2, charge 0, SMILES [*]C(=O)OC[C@H](CO)OC([*])=O
- an inositol phosphomannosylnositol-1-phospho-N-(2-hydroxyacyl)-4R-hydroxysphingoid base (MNXM156807; chebi:75023), C24H41NO26P2*2, charge -2, SMILES [*]C(O)C(=O)N[C@@H](COP(=O)([O-])O[C@@H]1[C@H](O)[C@H](O)[C@@H](O)[C@H](O)[C@H]1OC1O[C@H](COP(=O)([O-])O[C@@H]2[C@H](O)[C@H](O)[C@@H](O)[C@H](O)[C@H]2O)[C@@H](O)[C@H](O)[C@@H]1O)[C@H](O)[C@@H]([*])O
- a 1,2-diacyl-sn-glycero-3-phospho-(1D-myo-inositol) (MNXM1364165; chebi:57880), C11H16O13P*2, charge -1, SMILES [*]C(=O)OC[C@H](COP(=O)([O-])O[C@@H]1[C@H](O)[C@H](O)[C@@H](O)[C@H](O)[C@H]1O)OC([*])=O
- a mannosylinositol-1-phospho-N-(2-hydroxyacyl)-4R-hydroxysphingoid base (MNXM157705; chebi:74994), C18H31NO18P*2, charge -1, SMILES [*]C(O)C(=O)N[C@@H](COP(=O)([O-])O[C@@H]1[C@H](O)[C@H](O)[C@@H](O)[C@H](O)[C@H]1OC1O[C@H](CO)[C@@H](O)[C@H](O)[C@@H]1O)[C@H](O)[C@@H]([*])O

The same reaction in each source database:
- Rhea 55608: a mannosylinositol-1-phospho-N-(2-hydroxyacyl)-4R-hydroxysphingoid base + a 1,2-diacyl-sn-glycero-3-phospho-(1D-myo-inositol) = an inositol phosphomannosylnositol-1-phospho-N-(2-hydroxyacyl)-4R-hydroxysphingoid base + a 1,2-diacyl-sn-glycerol
